Pathway figure: Selective Killing of Tumors Deficient in Methylthioadenosine Phosphorylase: A Novel Strategy
Paper: Selective Killing of Tumors Deficient in Methylthioadenosine Phosphorylase: A Novel Strategy. Martin Lubin, et al. PLoS One. 2009;4(5):e5735. PMC2684647, F1

Caption: In normal cells, MTAP cleaves MTA, a by-product of polyamine biosynthesis, into adenine and MTR-1-P. Adenine is converted to AMP by the ubiquitous enzyme APRT, with PRPP serving as donor of the phosphoribosyl group. MTR-1-P is converted by a series of steps to methionine. AMP is also produced in cells by de novo purine biosynthesis. In addition to APRT, other cellular phosphoribosyltransferases (PRTs), such as hypoxanthine-guanine phsophoribosyl transferase and orotate phosphoribosyltranferase, covert purines and pyrimidines to nucleotides.
